EC 1.2.1.46: formaldehyde dehydrogenase (BRENDA) (part 2 of 2)

BRENDA reference 741877
Organisms: Pseudomonas putida
Natural substrates and products: formaldehyde + NAD+ + H2O -> formate + NADH + 2 H+
Cofactors: NAD+
Inhibitors (-): SDS (1 mM, over 50% loss of activity for the free enzyme, about 10% loss of activity for the immobilized enzymes)
KM: 0.438 mM for formaldehyde (enzyme immobilized on phenyl-functionalized MPS-4, pH 7.0, 22°); 0.926 mM for formaldehyde (pH 7.0, 22°C, free enzyme); 2.84 mM for formaldehyde (enzyme immobilized on MPS-4, pH 7.0, 22°); 10.6 mM for formaldehyde (enzyme immobilized on methyl-functionalized MPS-4, pH 7.0, 22°)
kcat: 0.136 s-1 for formaldehyde (enzyme immobilized on MPS-4, pH 7.0, 22°); 0.177 s-1 for formaldehyde (enzyme immobilized on phenyl-functionalized MPS-4, pH 7.0, 22°); 0.247 s-1 for formaldehyde (enzyme immobilized on methyl-functionalized MPS-4, pH 7.0, 22°); 0.48 s-1 for formaldehyde (pH 7.0, 22°C, free enzyme)
kcat/KM: 0.023 mM-1 s-1 for formaldehyde (enzyme immobilized on methyl-functionalized MPS-4, pH 7.0, 22°); 0.047 mM-1 s-1 for formaldehyde (enzyme immobilized on MPS-4, pH 7.0, 22°); 0.404 mM-1 s-1 for formaldehyde (enzyme immobilized on phenyl-functionalized MPS-4, pH 7.0, 22°); 0.518 mM-1 s-1 for formaldehyde (pH 7.0, 22°C, free enzyme)
Source tissue: commercial preparation
Variants: immobilization of the purified enzyme on seven types of mesoporous silica (MPS), whose pores are from 2.4 to 31.2 nm sized, avaluatio of the enzyme activity in oxidation of formaldehyde, method overview. Enhancement of catalytic activity is obtained by immobilizing onto MPS, whose pore (mesopore) size is similar to the molecular size of enzyme FDH. FDH immobilized on phenyl-functionalized MPS-4 (MPS-4-Ph) has higher activity than FDH immobilized on non-functionalized one. Immobilized FDH on MPS-4-Ph is active for low formaldehyde concentration form 6.0 M and more sensitive than conventional formaldehyde detectors. The high-order structure of the FDH does not alter upon binding to the non-functionalized MPS surface. But FDH immobilized on functionalized-MPS is changed by hydrophobic interaction or covalent binding
pH optimum: 7 (assay at)
Temperature optimum: 22 °C (assay at room temperature)
Organic solvents: Methanol (5%, high loss of activity for the free enzyme, while the immobilzed enzymes are stable)
Names used: FDH

Zhang, W.; Chen, S.; Liao, Y.; Wang, D.; Ding, J.; Wang, Y.; Ran, X.; Lu, D.; Zhu, H. Expression, purification, and characterization of formaldehyde dehydrogenase from Pseudomonas aeruginosa (2013), Protein Expr. Purif., 92, 208-213 .
Organisms: Pseudomonas aeruginosa
Reaction and mechanism: formaldehyde + NAD+ + H2O = formate + NADH + H+ (the catalytic reaction proceeds by a Ping Pong mechanism as designated by the Michaelis-Menten model of bi-substrate enzymatic kinetics)
Natural substrates and products: formaldehyde + NAD+ + H2O -> formate + NADH + 2 H+
Cofactors: NAD+
Metals and ions: Zn2+ (required)
Activators (+): the enzyme from Pseudomonas aeruginosa does not depend on glutathione for catalysis. The enzyme requires only NAD+ as the electron carrier, and addition of glutathione has no effect on the catalytic activity, indicating glutathione-independent catalysis
KM: bi-substrate kinetics modelling
Specific activity: 9.87 µmol/min/mg (purified recombinant His-tagged enzyme, pH 7.5, 37°C)
Function: evolution (the enzyme is a member of zinc-containing medium-chain alcohol dehydrogenase family); physiological function (the enzyme oxidizes toxic formaldehyde to less active formate using NAD+ as a cofactor. The enzyme requires only NAD+ as the electron carrier, and addition of glutathione has no effect on the catalytic activity, indicating glutathione-independent catalysis)
Subunits: homotetramer (4 * 44000, recombinant His-tagged enzyme, SDS-PAGE, 4 * 43252, recombinant His-tagged enzyme, mass spectrometry)
Molecular weight: 150000 Da (recombinant His-tagged enzyme, gel filtration)
pH optimum: 7.5 (assay at)
Temperature optimum: 25-37 °C (assay at)
Crystal structure: purified recombinant His-tagged enzyme, sitting drop vapor diffusion method, mixing of 0.001 ml of 15 mg/ml protein in 10 mM Tris-HCl. pH 8.0, and 1 mM DTT with 0.001 ml of reservoir solution containing 0.1 M Bis-Tris, pH 5.5, and 1.8 M ammonium sulfate, at 18°C, X-ray diffraction structure determination and analysis at 2.7 A resolution, molecular replacement method, and modelling
Cloning: recombinant expression of His-tagged enzyme in Escherichia coli strain BL21(DE3)/pG-TF2. 50% of the recombinant proteins are localized in the supernatant fraction of cell-free extract, suggesting that coexpression with chaperones GroES, GroEL, and Tig has significantly improved the solubilization of Pseudomonas aeruginosa FDH in Escherichia coli
Purification: recombinant His-tagged enzyme 94.1fold from Escherichia coli strain BL21(DE3)/pG-TF2 by nickel affinity chromatography dialysis, anion exchange chromatography, and gelfiltration
Names used: FDH; glutathione-independent FDH; glutathione-independent formaldehyde dehydrogenase

BRENDA reference 762614
Organisms: Homo sapiens, Mus musculus
Protein: senescence-accelerated prone 8 mouse model of age-related dementia [Mus musculus]
Natural substrates and products: formaldehyde + NAD+ + H2O -> formate + NADH + 2 H+ [Mus musculus, Homo sapiens]
Cofactors: NAD+ [Mus musculus, Homo sapiens]
Metals and ions: Zn2+ (contains zinc) [Mus musculus, Homo sapiens]
Inhibitors (-): H2O2 [Homo sapiens, Mus musculus]
Expression: up-regulated (illumination with 630 nm red light from a light-emitting diode markedly activates the enzyme) [Mus musculus, Homo sapiens]
Source tissue: brain [Mus musculus]; Neuro-2a cell [Mus musculus]
Subunits: x * 40000, SDS-PAGE [Mus musculus, Homo sapiens]
Names used: ADH3 [Mus musculus, Homo sapiens]; FDH [Mus musculus, Homo sapiens]

Ham, K.; Park, M.; Choi, K. Investigation of liquid phase formaldehyde removal efficiency by enzymatic formaldehyde dehydrogenase and catalytic chemisorption reactions (2017), Appl. Chem. Eng., 28, 50-56 .
Organisms: Escherichia coli
Natural substrates and products: formaldehyde + NAD+ + H2O -> formate + NADH + 2 H+
Cofactors: NAD+
kcat/KM: 2490 mM-1 s-1 for formaldehyde (pH and temperature not specified in the publication)
Cloning: expressed in Escherichia coli BL21(DE3) cells
Names used: FDH

Ashraf, R.; Rashid, N.; Basheer, S.; Aziz, I.; Akhtar, M. Glutathione-dependent formaldehyde dehydrogenase homolog from Bacillus subtilis strain R5 is a propanol-preferring alcohol dehydrogenase (2017), Biochemistry, 82, 13-23 .
Organisms: Bacillus subtilis, Bacillus subtilis R5
Substrates and products: acetaldehyde + NAD+ + H2O -> acetate + NADH + H+ (95% activity compared to propionaldehyde) [Bacillus subtilis]; formaldehyde + NAD+ + H2O -> formate + NADH + H+ (78% activity compared to propionaldehyde) [Bacillus subtilis]; propionaldehyde + NAD+ + H2O -> propionate + NADH + H+ (95% activity compared to propionaldehyde) [Bacillus subtilis]
Cofactors: glutathione (dependent on) [Bacillus subtilis]; NAD+ [Bacillus subtilis]
Metals and ions: Cu2+ (the protein contains 1.3 mol of Cu2+. The highest activity, 22fold increase, is found in the protein produced in the presence of 0.025 mM Cu2+) [Bacillus subtilis]; Fe2+ (a 20fold increase in activity is found in the protein produced in the presence of 0.025 mM Fe2+) [Bacillus subtilis]; the presence or absence of metal ions (0.1 mM) in the reaction mixture does not affect the enzyme activity [Bacillus subtilis]; Zn2+ (the protein contains 1.5 mol of Zn2+. An increase in activity is found in the protein produced in the presence of 0.025 mM Zn2+) [Bacillus subtilis]
Inhibitors (-): EDTA (significant inhibition at 10 mM) [Bacillus subtilis]
Subunits: homotetramer (4 * 42000, SDS-PAGE) [Bacillus subtilis]; homotetramer (4 * 41208, calculated from amino acid sequence) [Bacillus subtilis]
Molecular weight: 164000 Da (gel filtration) [Bacillus subtilis]
pH optimum: 6.5 (pH optimum for reduction reaction in sodium phosphate buffer using acetaldehyde as the substrate) [Bacillus subtilis]
Temperature range: 50-65 °C (more than 50% activity between 50 and 65°C) [Bacillus subtilis]
Cloning: expressed in Escherichia coli BL21-Codon-Plus(DE3)-RIL cells [Bacillus subtilis]
Purification: nickel chelate affinity column chromatography and Superdex 200 gel filtration [Bacillus subtilis]
Names used: glutathione-dependent formaldehyde dehydrogenase/alcohol dehydrogenase (cf. EC 1.1.1.1) [Bacillus subtilis]; GSH-FDH/ADH [Bacillus subtilis]

Zezzi do Valle Gomes, M.; Palmqvist, A.E.C. Immobilization of formaldehyde dehydrogenase in tailored siliceous mesostructured cellular foams and evaluation of its activity for conversion of formate to formaldehyde (2018), Colloids Surf. B Biointerfaces, 163, 41-46 .
Organisms: Pseudomonas sp.
Natural substrates and products: formaldehyde + NAD+ + H2O <=> formate + NADH + 2 H+; formate + NADH + 2 H+ <=> formaldehyde + NAD+ + H2O
Cofactors: NAD+
Specific activity: 0.83 µmol/min/mg (free enzyme, at pH 6.5 and 37°C); 1 µmol/min/mg (enzyme immobilized in siliceous mesostructured cellular foam 2 functionalized with mercaptopropyl, at pH 6.5 and 37°C)
Stability: enzyme immobilized in siliceous mesostructured cellular foam 2 functionalized with mercaptopropyl shows enhanced activity beyond that of the free enzyme
Names used: FALDH

Dmytruk, O.; Bulbotka, N.; Sibirny, A. Degradation of methanol catabolism enzymes of formaldehyde dehydrogenase and formate dehydrogenase in methylotrophic yeast Komagataella phaffii (2020), Cytol. Genet., 54, 393-397 .
Organisms: Komagataella phaffii, Komagataella phaffii GS200
Natural substrates and products: formaldehyde + NAD+ + H2O -> formate + NADH + 2 H+ [Komagataella phaffii, Komagataella phaffii GS200]
Cofactors: glutathione [Komagataella phaffii]; NAD+ [Komagataella phaffii]
Stability: the enzyme is degraded by vacuolar pathway regardless of the duration of methanol induction [Komagataella phaffii]
Names used: Fldh1 [Komagataella phaffii]

Zhu, G.; Yu, G.; Zhang, X.; Liu, J.; Zhang, Y.; Rollins, J.A.; Li, J.; Pan, H. The formaldehyde dehydrogenase SsFdh1 is regulated by and functionally cooperates with the GATA transcription factor SsNsd1 in Sclerotinia sclerotiorum (2019), mSystems, 4, e00397-19 .
Organisms: Sclerotinia sclerotiorum
Protein: isolate 1980 (UF-70)
Cofactors: glutathione; NAD+
Metals and ions: Zn2+ (contains zinc)
Function: physiological function (the enzyme functions in formaldehyde detoxification, sodium nitroprusside tolerance, nitrogen metabolism, sclerotium development, and pathogenicity. The enzyme is regulated by and functions jointly with the Nsd1 GATA transcription factor. The enzyme prevents Nsd1 binding to DNA. The enzyme is important in osmotic stress (such as 1 M KCl, 1 M NaCl, or 1 M sorbitol) and oxidative stress (20 mM H2O2) resistance)
Localisation: nucleus
Names used: FDH1; Glutathione-dependent formaldehyde dehydrogenase

Ishibashi, T.; Ikeyama, S.; Amao, Y. Activation of the catalytic function of formaldehyde dehydrogenase for formate reduction by single-electron reduced methylviologen (2018), New J. Chem., 42, 18508-18512 .
Organisms: Pseudomonas sp.
Natural substrates and products: formaldehyde + NAD+ + H2O -> formate + NADH + 2 H+
Substrates and products: formate + reduced methyl viologen + 2 H+ -> formaldehyde + oxidized methyl viologen + H2O (single-electron reduced methyl viologen activates the enzyme activity for formate reduction to formaldehyde); by using natural co-enzyme NADH, no formaldehyde production due to formate reduction with the enzyme is observed
Cofactors: NAD+
KM: 0.0875 mM for formate (with reduced methyl viologen as cosubstrate, pH and temperature not specified in the publication)
kcat: 0.43 s-1 for formate (with reduced methyl viologen as cosubstrate, pH and temperature not specified in the publication)
kcat/KM: 0.49 mM-1 s-1 for formate (with reduced methyl viologen as cosubstrate, pH and temperature not specified in the publication)
Names used: FldDH